delta-carotene (cpd39809) in ModelSEED biochemistry

formula C40H56, charge 0; SMILES CC(C)=CCC/C(C)=C/C=C/C(C)=C/C=C/C(C)=C/C=C/C=C(C)/C=C/C=C(C)/C=C/C1C(C)=CCCC1(C)C; InChIKey WGIYGODPCLMGQH-BXOLYSJBSA-N

ChEBI 27705

Formed in:
- Lycopene => delta-carotene (rxn53426)
Consumed in:
- delta-carotene => epsilon-Carotene (rxn53427)